EC 3.1.1.73: feruloyl esterase (BRENDA) (part 6 of 13)
Reaction: feruloyl-polysaccharide + H2O = ferulate + Polysaccharide

Tapin, S.; Sigoillot, J.; Asther, M.; Petit-Conil, M. Feruloyl esterase utilization for simultaneous processing of nonwood plants into phenolic compounds and pulp fibers (2006), J. Agric. Food Chem., 54, 3697-3703.
Organisms: Aspergillus niger
Application: paper production (enzymatic treatments with feruloyl esterase and xylanase, increased the amount of phenolic compounds released, destructure hemicellulose and lignin, and improve the soda cooking conditions of pulps with the reduction of chemical charge need in the papermaking process. Enhancement of the costeffectiveness of papermaking from annual plants)

Latha, G.M.; Srinivas, P.; Muralikrishna, G. Purification and characterization of ferulic acid esterase from malted finger millet (Eleusine coracana, Indaf-15) (2007), J. Agric. Food Chem., 55, 9704-9712.
Organisms: Eleusine coracana
Substrates and products: ferulic acid is enzymatically released from water-soluble polysaccharides and synthetic substrates; p-nitrophenylferulate + H2O -> ferulate + p-nitrophenol
Metals and ions: Co2+ (5 mM, 1.4fold activation); Cu+ (5 mM, 2fold activation); Cu2+ (5 mM, 2.17fold activation); Ni2+ (5 mM, 1.4fold activation); Zn2+ (5 mM, 1.4fold activation)
Activators (+): oxalic acid (5 mM, 1.4fold activation)
Inhibitors (-): Fe3+ (5 mM, complete inactivation); iodoacetamide (50 mM, 45% inhibition); p-chloromercuric benzoate (50 mM, 67% inhibition)
KM: 0.000053 mM for p-nitrophenylferulate
Specific activity: 26.8 µmol/min/mg
Subunits: monomer (1 * 16500, SDS-PAGE)
Molecular weight: 16500 Da (gel filtration)
pH optimum: 6
pH range: 5.5-8 (pH 5.5: about 70% of maximal activity, pH 8.0: about 50% of maximal activity)
Temperature optimum: 45 °C
Temperature range: 30-60 °C (30°C: about 60% of maximal activity, 60°C: about 65% of maximal activity)
pH stability: 5.5-9 (2 h, 10-20% loss of activity)
Thermal stability: 30 °C (15 min, stable); 40 °C (15 min, 20% loss of activity); 50 °C (15 min, about 70% of maximal activity); 60 °C (15 min, 50% loss of activity); 70 °C (15 min, 80% loss of activity)

Puchart, V.; Vrsanska, M.; Mastihubova, M.; Topakas, E.; Vafiadi, C.; Faulds, C.B.; Tenkanen, M.; Christakopoulos, P.; Biely, P. Substrate and positional specificity of feruloyl esterases for monoferuloylated and monoacetylated 4-nitrophenyl glycosides (2007), J. Biotechnol., 127, 235-243.
Organisms: Aspergillus niger, Aspergillus oryzae, Fusarium oxysporum, Talaromyces stipitatus
Protein: faeA (O42807) [Aspergillus niger]
Substrates and products: 4-nitrophenyl 2-O-(E)-feruloyl-alpha-D-xylopyranoside + H2O -> 4-nitrophenyl-alpha-D-xylopyranoside + ferulate [Fusarium oxysporum]; 4-nitrophenyl 2-O-(E)-feruloyl-alpha-D-xylopyranoside + H2O -> 4-nitrophenyl-alpha-D-xylopyranoside + trans-ferulate [Talaromyces stipitatus, Aspergillus niger]; 4-nitrophenyl 2-O-(E)-feruloyl-alpha-L-arabinofuranoside + H2O -> 4-nitrophenyl-alpha-L-arabinofuranoside + ferulate [Fusarium oxysporum]; 4-nitrophenyl 2-O-(E)-feruloyl-alpha-L-arabinofuranoside + H2O -> 4-nitrophenyl-alpha-L-arabinofuranoside + trans-ferulate [Talaromyces stipitatus]; 4-nitrophenyl 2-O-acetyl-alpha-L-arabinofuranoside + H2O -> 4-nitrophenyl-alpha-L-arabinofuranoside + acetate [Aspergillus oryzae]; 4-nitrophenyl 2-O-acetyl-beta-D-xylopyranoside + H2O -> 4-nitrophenyl-beta-D-xylopyranoside + acetate [Aspergillus oryzae]; 4-nitrophenyl 3-O-(E)-feruloyl-alpha-D-xylopyranoside + H2O -> 4-nitrophenyl-alpha-D-xylopyranoside + ferulate [Fusarium oxysporum]; 4-nitrophenyl 3-O-(E)-feruloyl-alpha-D-xylopyranoside + H2O -> 4-nitrophenyl-alpha-D-xylopyranoside + trans-ferulate [Aspergillus niger]; 4-nitrophenyl 3-O-(E)-feruloyl-alpha-L-arabinofuranoside + H2O -> 4-nitrophenyl-alpha-L-arabinofuranoside + ferulate [Fusarium oxysporum]; 4-nitrophenyl 3-O-(E)-feruloyl-alpha-L-arabinofuranoside + H2O -> 4-nitrophenyl alpha-L-arabinofuranoside + ferulate [Talaromyces stipitatus]; 4-nitrophenyl 3-O-acetyl-beta-D-xylopyranoside + H2O -> 4-nitrophenyl-beta-D-xylopyranoside + acetate [Aspergillus oryzae]; 4-nitrophenyl 3-O-acetyl-beta-D-xylopyranoside + H2O -> ? [Fusarium oxysporum]; 4-nitrophenyl 4-O-(E)-feruloyl-alpha-D-xylopyranoside + H2O -> 4-nitrophenyl-alpha-D-xylopyranoside + trans-ferulate [Talaromyces stipitatus, Aspergillus niger]; 4-nitrophenyl 4-O-acetyl-beta-D-xylopyranoside + H2O -> 4-nitrophenyl-beta-D-xylopyranoside + acetate [Aspergillus oryzae, Fusarium oxysporum]; 4-nitrophenyl 5-O-(E)-feruloyl-alpha-L-arabinofuranoside + H2O -> 4-nitrophenyl-alpha-L-arabinofuranoside + ferulate [Fusarium oxysporum]; 4-nitrophenyl 5-O-(E)-feruloyl-alpha-L-arabinofuranoside + H2O -> 4-nitrophenyl-alpha-L-arabinofuranoside + trans-ferulate [Fusarium oxysporum]; 4-nitrophenyl 5-O-(E)-feruloyl-alpha-L-arabinofuranoside + H2O -> 4-nitrophenyl alpha-L-arabinofuranoside + ferulate [Talaromyces stipitatus, Aspergillus niger]; 4-nitrophenyl 5-O-acetyl-alpha-L-arabinofuranoside + H2O -> 4-nitrophenyl-alpha-L-arabinofuranoside + acetate [Aspergillus oryzae, Fusarium oxysporum]; 4-nitrophenyl 5-O-acetyl-alpha-L-arabinofuranoside + H2O -> 4-nitrophenyl-alpha-L-arabinofuranoside + acetate (the enzyme is specialized for deferuloylation of primary hydroxyl groups, with a very strong preference for hydrolyzing 5-O-feruloyl-alpha-L-arabinofuranoside) [Aspergillus niger]
KM: 0.016 mM for 4-nitrophenyl 5-O-(E)-feruloyl-alpha-L-arabinofuranoside [Talaromyces stipitatus]; 0.028 mM for 4-nitrophenyl 4-O-(E)-feruloyl-alpha-D-xylopyranoside [Talaromyces stipitatus]; 0.042 mM for 4-nitrophenyl 2-O-(E)-feruloyl-alpha-L-arabinofuranoside [Talaromyces stipitatus]; 0.053 mM for 4-nitrophenyl 3-O-(E)-feruloyl-alpha-L-arabinofuranoside [Talaromyces stipitatus]; 0.073 mM for 4-nitrophenyl 5-O-(E)-feruloyl-alpha-L-arabinofuranoside [Aspergillus niger]; 0.097 mM for 4-nitrophenyl 2-O-(E)-feruloyl-alpha-D-xylopyranoside [Talaromyces stipitatus]; 0.123 mM for 4-nitrophenyl 5-O-(E)-feruloyl-alpha-L-arabinofuranoside [Fusarium oxysporum]; 0.24 mM for 4-nitrophenyl 4-O-(E)-feruloyl-alpha-D-xylopyranoside [Aspergillus niger]; 0.25 mM for 4-nitrophenyl 3-O-(E)-feruloyl-alpha-L-arabinofuranoside [Fusarium oxysporum]; 0.28 mM for 4-nitrophenyl 5-O-(E)-feruloyl-alpha-L-arabinofuranoside [Fusarium oxysporum]; 0.54 mM for 4-nitrophenyl 2-O-(E)-feruloyl-alpha-L-arabinofuranoside [Fusarium oxysporum]; 0.57 mM for 4-nitrophenyl 3-O-(E)-feruloyl-alpha-D-xylopyranoside [Fusarium oxysporum]; 1.24 mM for 4-nitrophenyl 5-O-acetyl-alpha-L-arabinofuranoside [Aspergillus niger]; 1.5-2 mM for 4-nitrophenyl 2-O-(E)-feruloyl-alpha-D-xylopyranoside [Aspergillus niger]; 1.51 mM for 4-nitrophenyl 3-O-(E)-feruloyl-alpha-D-xylopyranoside [Aspergillus niger]; 2.26 mM for 4-nitrophenyl 2-O-(E)-feruloyl-alpha-D-xylopyranoside [Fusarium oxysporum]; 3.82 mM for 4-nitrophenyl 2-O-acetyl-beta-D-xylopyranoside [Aspergillus oryzae]; 6.78 mM for 4-nitrophenyl 3-O-acetyl-beta-D-xylopyranoside [Aspergillus oryzae]; 6.98 mM for 4-nitrophenyl 3-O-acetyl-beta-D-xylopyranoside [Fusarium oxysporum]; 9.44 mM for 4-nitrophenyl 3-O-acetyl-beta-D-xylopyranoside [Aspergillus oryzae]; 16.4 mM for 4-nitrophenyl 5-O-acetyl-alpha-L-arabinofuranoside [Aspergillus oryzae]; 17 mM for 4-nitrophenyl 5-O-acetyl-alpha-L-arabinofuranoside [Fusarium oxysporum]; 44.6 mM for 4-nitrophenyl 2-O-acetyl-alpha-L-arabinofuranoside [Aspergillus oryzae]
kcat: 0.03-0.55 s-1 for 4-nitrophenyl 2-O-(E)-feruloyl-alpha-L-arabinofuranoside [Fusarium oxysporum]; 0.15 s-1 for 4-nitrophenyl 2-O-acetyl-alpha-L-arabinofuranoside [Aspergillus oryzae]; 0.24 s-1 for 4-nitrophenyl 4-O-(E)-feruloyl-alpha-D-xylopyranoside [Aspergillus niger]; 0.7 s-1 for 4-nitrophenyl 3-O-(E)-feruloyl-alpha-D-xylopyranoside [Aspergillus niger]; 0.81 s-1 for 4-nitrophenyl 3-O-(E)-feruloyl-alpha-L-arabinofuranoside [Fusarium oxysporum]; 0.86 s-1 for 4-nitrophenyl 3-O-(E)-feruloyl-alpha-D-xylopyranoside [Fusarium oxysporum]; 0.89 s-1 for 4-nitrophenyl 3-O-acetyl-beta-D-xylopyranoside [Fusarium oxysporum]; 0.91 s-1 for 4-nitrophenyl 3-O-acetyl-beta-D-xylopyranoside [Aspergillus oryzae]; 1.17 s-1 for 4-nitrophenyl 2-O-(E)-feruloyl-alpha-D-xylopyranoside [Aspergillus niger]; 1.77 s-1 for 4-nitrophenyl 5-O-acetyl-alpha-L-arabinofuranoside [Aspergillus oryzae]; 1.9 s-1 for 4-nitrophenyl 3-O-acetyl-beta-D-xylopyranoside [Aspergillus oryzae]; 2.33 s-1 for 4-nitrophenyl 5-O-acetyl-alpha-L-arabinofuranoside [Aspergillus niger]; 2.73 s-1 for 4-nitrophenyl 5-O-(E)-feruloyl-alpha-L-arabinofuranoside [Fusarium oxysporum]; 3.23 s-1 for 4-nitrophenyl 2-O-acetyl-beta-D-xylopyranoside [Aspergillus oryzae]; 3.66 s-1 for 4-nitrophenyl 5-O-(E)-feruloyl-alpha-L-arabinofuranoside [Fusarium oxysporum]; 5.2 s-1 for 4-nitrophenyl 2-O-(E)-feruloyl-alpha-D-xylopyranoside [Fusarium oxysporum]; 6.37 s-1 for 4-nitrophenyl 5-O-acetyl-alpha-L-arabinofuranoside [Fusarium oxysporum]; 7.05 s-1 for 4-nitrophenyl 2-O-(E)-feruloyl-alpha-L-arabinofuranoside [Fusarium oxysporum]; 17.9 s-1 for 4-nitrophenyl 4-O-(E)-feruloyl-alpha-D-xylopyranoside [Talaromyces stipitatus]; 22.5 s-1 for 4-nitrophenyl 5-O-(E)-feruloyl-alpha-L-arabinofuranoside [Talaromyces stipitatus]; 34.2 s-1 for 4-nitrophenyl 3-O-(E)-feruloyl-alpha-L-arabinofuranoside [Talaromyces stipitatus]; 38.9 s-1 for 4-nitrophenyl 2-O-(E)-feruloyl-alpha-L-arabinofuranoside [Talaromyces stipitatus]; 39.7 s-1 for 4-nitrophenyl 2-O-(E)-feruloyl-alpha-D-xylopyranoside [Talaromyces stipitatus]; 175 s-1 for 4-nitrophenyl 5-O-(E)-feruloyl-alpha-L-arabinofuranoside [Aspergillus niger]
Names used: AnFaeA [Aspergillus niger]; AoFaeC [Aspergillus oryzae]; FoFaeI [Fusarium oxysporum]; FoFaeII [Fusarium oxysporum]; TsFaeC [Talaromyces stipitatus]

Panagiotou, G.; Olavarria, R.; Olsson, L. Penicillium brasilianum as an enzyme factory; the essential role of feruloyl esterases for the hydrolysis of the plant cell wall (2007), J. Biotechnol., 130, 219-228.
Organisms: Penicillium brasilianum, Penicillium brasilianum IBT 20888
Protein: highest feruloyl esterase activity is obtained when cells are grown on sugar beet pulp; IBT 20888 [Penicillium brasilianum, Penicillium brasilianum IBT 20888]
Natural substrates and products: the fungal regulatory mechanism involves a coordinated production and secretion of feruloyl esterase, xylanase and alpha-L-arabinofuranosidase [Penicillium brasilianum, Penicillium brasilianum IBT 20888]
Substrates and products: the enzyme mixtures produced by Penicillium brasilianum grown on a mixture of brewers spent grain and sugar beet pulp, is successfully used to release high value compounds, such as ferulic and p-coumaric acids, as well as xylose and arabinose from different agro-industrial waste materials. Depending on the nature of the arabinoxylan the presence of the feruloyl esterase is of fundamental importance [Penicillium brasilianum, Penicillium brasilianum IBT 20888]

Faulds, C.B.; Mandalari, G.; Lo Curto, R.B.; Bisignano, G.; Waldron, K.W. Influence of the arabinoxylan composition on the susceptibility of mono- and dimeric ferulic acid release by Humicola insolens feruloyl esterases (2006), J. Sci. Food Agric., 86, 1623-1630.
Organisms: Humicola insolens
Substrates and products: feruloyl esterase can release more diferulic acid from isolated arabinoxylans from cereal byproducts than from the raw material. Differences in the types of dimers released are found whether material is isolated from brewers spent grain or from wheat bran. Free ferulic acid release is lower from the extracts, suggesting that those ferulate moieties remaining are more resistant to hydrolysis than the alkali-labile groups lost during extraction. Arabinoxylans with a low degree of arabinose substitution are preferentially solubilised by the enzyme

Buanafina, M.M.; Langdon, T.; Hauck, B.; Dalton, S.; Morris, P. Expression of a fungal ferulic acid esterase increases cell wall digestibility of tall fescue (Festuca arundinacea) (2007), Plant Biotechnol. J., 6, 264-280.
Organisms: Aspergillus niger
Cloning: genetically modified Festuca arundinacea plants are produced expressing an Aspergillus niger ferulic acid esterase (FAEA) targeted to the vacuole. The rice actin promoter proved to be effective for FAEA expression, as does the cauliflower mosaic virus (CaMV) 35S and maize ubiquitin promoters. Higher levels of expression are found with inducible heat-shock and senescence promoters.; genetically modified Festuca arundinacea plants are produced expressing an Aspergillus niger ferulic acid esterase targeted to the vacuole. The rice actin promoter proved to be effective for FAEA expression, as did the cauliflower mosaic virus (CaMV) 35S and maize ubiquitin promoters. Higher levels of expression are found with inducible heat-shock and senescence promoters
Application: agriculture (targeted FAEA expression is an effective strategy for improving wall digestibility in Festuca and, potentially, other grass species used for fodder or cellulosic ethanol production)
Names used: FAEA; ferulic acid esterase

Topakas, E.; Vafiadi, C.; Christakopoulos, P. Microbial production, characterization and applications of feruloyl esterases (2007), Proc. Biochem., 42, 497-509.
Organisms: Aspergillus flavipes, Bacillus subtilis, Fusarium oxysporum, Fusarium proliferatum, Fusarium verticillioides, Lactobacillus acidophilus, Limosilactobacillus fermentum, Neocallimastix sp., Penicillium brasilianum, Penicillium brevicompactum, Penicillium expansum, Piromyces MC-1, Streptococcus thermophilus, Streptomyces olivochromogenes, Talaromyces pinophilus, Trichoderma reesei, Aspergillus foetidus, Aspergillus foetidus VTT-D-71002, Aspergillus phoenicis, Aspergillus phoenicis IMI 211395, Aspergillus terreus, Aspergillus terreus VTT-D-82209, Cellvibrio japonicus, Fibrobacter succinogenes, Fibrobacter succinogenes S851, Neurospora crassa, Orpinomyces sp., Piromyces sp. 'equi', Streptomyces avermitilis, Streptomyces avermitilis CECT 3339, Talaromyces funiculosus, Talaromyces stipitatus
Protein: VTT-D-71002 [Aspergillus foetidus, Aspergillus foetidus VTT-D-71002]; IMI 211395 [Aspergillus phoenicis, Aspergillus phoenicis IMI 211395]; VTT-D-82209 [Aspergillus terreus, Aspergillus terreus VTT-D-82209]; xynD (Q51815) [Cellvibrio japonicus]; S851 [Fibrobacter succinogenes, Fibrobacter succinogenes S851]; fae-1 (Q9HGR3) [Neurospora crassa]; faeA (Q9P8Y0) (fragment of PC-2; PC-1, PC-2 and PC-3) [Orpinomyces sp.]; ESTA (Q9Y871) [Piromyces sp. 'equi']; CECT 3339 [Streptomyces avermitilis, Streptomyces avermitilis CECT 3339]; FAEB (Q9HE18) [Talaromyces funiculosus]; faeC (Q70Y21) [Talaromyces stipitatus]
Substrates and products: methyl caffeate + H2O -> caffeic acid + methanol [Talaromyces stipitatus]; methyl coumarate + H2O -> coumaric acid + methanol (isoenzyme FoFAE-I) [Fusarium oxysporum]; methyl ferulate + H2O -> ferulic acid + methanol [Streptococcus thermophilus, Streptomyces olivochromogenes, Penicillium expansum, Talaromyces pinophilus, Fusarium proliferatum, Neurospora crassa]; methyl sinapate + H2O -> sinapic acid + methanol (isoenzyme FoFAE-I) [Fusarium oxysporum]; O-beta-D-xylopyranosyl-(1,4)-O-[5-O-(trans-feruloyl)-alpha-L-arabinofuranosyl-(1,3)]-O-beta-D-xylopyranosyl-(1,4)-D-xylopyranose + H2O -> O-beta-D-xylopyranosyl-(1,4)-O-alpha-L-arabinofuranosyl-(1,3)-O-beta-D-xylopyranosyl-(1,4)-D-xylopyranose + trans-ferulic acid [Piromyces sp. 'equi']; [2-O-(trans-feruloyl)-alpha-L-arabinofuranosyl]-(1->5)-L-arabinofuranose + H2O -> trans-ferulate + alpha-L-arabinofuranosyl-(1->5)-L-arabinofuranose [Lactobacillus acidophilus]
Molecular weight: 23000 Da (isoenzyme StFaeC) [Streptococcus thermophilus]; 27000 Da (isoenzyme FoFAE-II) [Fusarium oxysporum]; 29000 Da [Streptomyces olivochromogenes]; 31000 Da [Fusarium proliferatum]; 31000 Da (isoenzyme FoFAE-I) [Fusarium oxysporum]; 32000 Da (isoenzyme NcFaeD-3.544) [Neurospora crassa]; 33000 Da (isoenzyme StFAE-A) [Streptococcus thermophilus]; 35000 Da [Neurospora crassa]; 35000 Da (isoenzyme TsFaeA) [Talaromyces stipitatus]; 35000 Da (isoenzyme TsFaeB) [Talaromyces stipitatus]; 36000 Da [Lactobacillus acidophilus]; 53000 Da [Talaromyces funiculosus]; 55000 Da [Piromyces sp. 'equi']; 57000 Da [Talaromyces pinophilus]; 57500 Da [Penicillium expansum]; 59000 Da [Cellvibrio japonicus]; 66000 Da (isoenzyme TsFaeC) [Talaromyces stipitatus]
pH optimum: 5.5 (substrate: methyl ferulate) [Streptomyces olivochromogenes]; 5.6 (substrate: methyl ferulate) [Penicillium expansum]; 5.6 (substrate: [2-O-(transferuloyl)-alpha-L-arabinofuranosyl]-(1,5)-L-arabinofuranose) [Lactobacillus acidophilus]; 6-7 (substrate: methyl caffeate, isoenzyme TsFaeC) [Talaromyces stipitatus]; 6 (substrate: methyl ferulate) [Talaromyces pinophilus, Neurospora crassa]; 6 (substrate: methyl ferulate, isoenzyme StFAE-A) [Streptococcus thermophilus]; 6 (substrate: methyl ferulate, isoenzyme StFaeC) [Streptococcus thermophilus]; 6.7 (substrate: O-[5-O-(trans-feruloyl)-alpha-L-arabino-furanosyl]-(1,3)-O-beta-D-xylopyranosyl-(1,4)-D-xylopyranose) [Piromyces sp. 'equi']; 7 (substrate: methyl coumarate, isoenzyme FoFAE-I) [Fusarium oxysporum]; 7 (substrate: methyl sinapate, isoenzyme FoFAE-II) [Fusarium oxysporum]
pH range: 6.5-7.5 (substrate: methyl ferulate) [Fusarium proliferatum]
Temperature optimum: 30 °C (substrate: methyl ferulate) [Streptomyces olivochromogenes]; 37 °C (methyl ferulate) [Penicillium expansum]; 37 °C (substrate: [2-O-(transferuloyl)-alpha-L-arabinofuranosyl]-(1,5)-L-arabinofuranose) [Lactobacillus acidophilus]; 50 °C (methyl ferulate) [Fusarium proliferatum]; 50-60 °C (substrate: methyl sinapate, isoenzyme FoFAE-II) [Fusarium oxysporum]; 50-60 °C (substrate: O-[5-O-(trans-feruloyl)-alpha-L-arabino-furanosyl]-(1,3)-O-beta-D-xylopyranosyl-(1,4)-D-xylopyranose) [Piromyces sp. 'equi']; 55 °C (substrate: methyl coumarate, isoenzyme FoFAE-I) [Fusarium oxysporum]; 55 °C (substrate: methyl ferulate) [Talaromyces pinophilus, Neurospora crassa]; 55 °C (substrate: methyl ferulate, isoenzyme StFaeC) [Streptococcus thermophilus]; 55-60 °C (substrate: methyl ferulate, isoenzyme StFAE-A) [Streptococcus thermophilus]; 60 °C (substrate: methyl caffeate, isoenzyme TsFaeC) [Talaromyces stipitatus]
pI: 3.5 (isoenzyme StFAE-A) [Streptococcus thermophilus]; 3.5 (isoenzyme TsFaeB) [Talaromyces stipitatus]; 4.6 [Talaromyces pinophilus]; 4.6 (isoenzyme TsFaeC) [Talaromyces stipitatus]; 5.3 (isoenzyme TsFaeA) [Talaromyces stipitatus]; 7.9 [Streptomyces olivochromogenes]; 9.9 (isoenzyme FoFAE-II) [Fusarium oxysporum]
Names used: CjXYLD [Cellvibrio japonicus]; EstA [Piromyces sp. 'equi']; esterase A [Piromyces sp. 'equi']; Fae-1 [Neurospora crassa]; FAE-B [Talaromyces funiculosus]; FAEB [Neurospora crassa, Talaromyces funiculosus]; ferulic acid esterase B [Neurospora crassa, Talaromyces funiculosus, Piromyces sp. 'equi']; FoFAE-I [Fusarium oxysporum]; FoFAE-II [Fusarium oxysporum]; FoFaeA [Fusarium oxysporum]; FoFaeB [Fusarium oxysporum]; NcFaeD-3.544 [Neurospora crassa]; PfFaeB [Talaromyces funiculosus]; StFAE-A [Streptococcus thermophilus]; StFaeC [Streptococcus thermophilus]; TsFaeA [Talaromyces stipitatus]; TsFaeB [Talaromyces stipitatus]; TsFaeC [Talaromyces stipitatus]; XLYD [Cellvibrio japonicus]

Topakas, E.; Vafiadi, C.; Christakopoulos, P. Microbial production, characterization and applications of feruloyl esterases (2007), Process Biochem., 42, 497-509.
Organisms: Acetivibrio thermocellus, Aspergillus awamori, Aspergillus nidulans, Aspergillus niger, Aspergillus oryzae, Aureobasidium pullulans, Aspergillus tubingensis, Butyrivibrio fibrisolvens
Protein: xynZ (P10478) [Acetivibrio thermocellus]; faeA (Q9P979) [Aspergillus awamori]; faeB (Q5BCF8) [Aspergillus nidulans]; faeA (O42807), faeB (Q8WZI8) [Aspergillus niger]; faeA (O42815) [Aspergillus tubingensis]; cinI (P70884), cinII (P94315) [Butyrivibrio fibrisolvens]
Substrates and products: 4-nitrophenyl 5-O-trans-feruloyl-alpha-L-arabinofuranoside + H2O -> 4-nitrophenyl-alpha-L-arabinofuranoside + trans-ferulate [Aureobasidium pullulans]; methyl ferulate + H2O -> ferulic acid + methanol [Aspergillus niger, Aspergillus nidulans]; O-beta-D-xylopyranosyl-(1,4)-O-[5-O-(trans-feruloyl)-alpha-L-arabinofuranosyl-(1,3)]-O-beta-D-xylopyranosyl-(1,4)-D-xylopyranose + H2O -> O-beta-D-xylopyranosyl-(1,4)-O-alpha-L-arabinofuranosyl-(1,3)-O-beta-D-xylopyranosyl-(1,4)-D-xylopyranose + trans-ferulic acid [Acetivibrio thermocellus]
Molecular weight: 30000 Da [Aspergillus oryzae]; 36000 Da [Aspergillus niger, Aspergillus tubingensis]; 37000 Da [Aspergillus awamori]; 45000 Da [Acetivibrio thermocellus]; 56000 Da [Aspergillus nidulans]; 75800 Da [Aspergillus niger]; 210000 Da [Aureobasidium pullulans]
pH optimum: 4-7 [Acetivibrio thermocellus]; 4.5-6 (substrate: wheat straw) [Aspergillus oryzae]; 5 [Aspergillus awamori, Aspergillus niger]; 6 [Aspergillus niger]; 6.7 (substrate: 4-nitrophenyl 5-O-trans-feruloyl-alpha-L-arabinofuranoside) [Aureobasidium pullulans]; 7 [Aspergillus nidulans]
Temperature optimum: 45 °C [Aspergillus nidulans]; 50 °C [Aspergillus niger]; 50-60 °C [Acetivibrio thermocellus]; 55 °C [Aspergillus niger]; 60 °C [Aureobasidium pullulans]
pI: 3.3 [Aspergillus niger]; 3.6 [Aspergillus oryzae]; 4.8 [Aspergillus niger]; 5.8 [Acetivibrio thermocellus]; 6.5 (substrate: 4-nitrophenyl 5-O-trans-feruloyl-alpha-L-arabinofuranoside) [Aureobasidium pullulans]
Names used: AN1772.2 [Aspergillus nidulans]; AnFaeA [Aspergillus niger]; AnFAEB [Aspergillus niger, Aspergillus nidulans]; AwFAEA [Aspergillus awamori]; CinI [Butyrivibrio fibrisolvens]; CinII [Butyrivibrio fibrisolvens]; FAE-III [Aspergillus niger]; ferulic acid esterase A [Aspergillus niger, Aspergillus tubingensis]; ferulic acid esterase B [Aspergillus niger]; XynZ [Acetivibrio thermocellus]

Benoit, I.; Coutard, B.; Oubelaid, R.; Asther, M.; Bignon, C. Expression in Escherichia coli, refolding and crystallization of Aspergillus niger feruloyl esterase A using a serial factorial approach (2007), Protein Expr. Purif., 55, 166-174.
Organisms: Aspergillus niger
Specific activity: 1.3 µmol/min/mg
Crystal structure: optimization of crystallization conditions is performed manually using the hanging micro-drop technique. Crystals are optimized using a full factorial screen. Crystals diffracting at 1.7A are obtained in the optimized condition
Cloning: expression in Escherichia coli

Ramirez, L.; Arrizon, J.; Sandoval, G.; Cardador, A.; Bello-Mendoza, R.; Lappe, P.; Mateos-Diaz, J.C. A new microplate screening method for the simultaneous activity quantification of feruloyl esterases, tannases, and chlorogenate esterases (2008), Appl. Biochem. Biotechnol., 151, 711-723.
Organisms: Aspergillus sp., Aspergillus sp. PCS6, Aspergillus sp. Cafe-I
Substrates and products: ethyl ferulate + H2O -> ferulic acid + ethanol [Aspergillus sp., Aspergillus sp. Cafe-I, Aspergillus sp. PCS6]
Application: pharmacology (feruloyl esterases are enzymes useful in phenolic modifications of pharmaceutical relevance as protectors against several degenerative human diseases) [Aspergillus sp.]
Names used: cinnamic acid hydrolase [Aspergillus sp.]; Cinnamoyl esterase [Aspergillus sp.]; ferulic acid esterase [Aspergillus sp.]; feruloyl esterase [Aspergillus sp.]

Akin, D.E.; Rigsby, L.L. Corn fiber: structure, composition, and response to enzymes for fermentable sugars and coproducts (2008), Appl. Biochem. Biotechnol., 144, 59-68.
Organisms: Humicola sp.
Protein: commercial product Depol 740L
Source tissue: commercial preparation
pH range: 4-6
Temperature range: 40-65 °C
Storage: activity remains above the minimum analysis specification for at least 6 months from the date of Batch Certificate of Analysis, when stored below 20°C
Application: biofuel production (Ferulic acid esterases effectively degrade corn fiber and release substantial amounts of ferulic acid and sugars (e.g., glucose and xylose) in the incubation medium.)
Names used: FAE; ferulic acid esterase

Knoshaug, E.P.; Selig, M.J.; Baker, J.O.; Decker, S.R.; Himmel, M.E.; Adney, W.S. Heterologous expression of two ferulic acid esterases from Penicillium funiculosum (2008), Appl. Biochem. Biotechnol., 146, 79-87.
Organisms: Talaromyces funiculosus
Protein: Q8WZI7, FAEB (Q9HE18) (Q8WZI7: strain ATCC 62998; FAEB (Q9HE18): strain ATCC 62998)
Substrates and products: methyl ferulate + H2O -> ferulic acid + methanol
Temperature optimum: 66.3 °C (differential scanning microcalorimetry (DSC) using a Microcal model VP-DSC calorimeter, pH 5.0 in SEC buffer); 70.4 °C (differential scanning microcalorimetry (DSC) using a Microcal model VP-DSC calorimeter, pH 5.0 in SEC buffer)
Cloning: expression in Aspergillus awamori strain ATCC 22342
Purification: precipitation, anion exchange chromatography
Names used: FAEA; FAEB; ferulic acid esterase

Moukouli, M.; Topakas, E.; Christakopoulos, P. Cloning, characterization and functional expression of an alkalitolerant type C feruloyl esterase from Fusarium oxysporum (2008), Appl. Microbiol. Biotechnol., 79, 245-254.
Organisms: Fusarium oxysporum
Substrates and products: 2-butyl ferulate + H2O -> ferulic acid + 2-butanol; 4-nitrophenyl 2-O-trans-feruloyl-alpha-L-arabinofuranoside + H2O -> ferulic acid + 4-nitrophenyl-alpha-L-arabinofuranoside (The comparison of kcat/KM ratio reveals that the enzyme hydrolyzes C-5 position slightly faster and more efficiently than C-2 position, demonstrating the broad substrate specificity of the esterase); 4-nitrophenyl 5-O-trans-feruloyl-alpha-L-arabinofuranoside + H2O -> ferulic acid + 4-nitrophenyl alpha-L-arabinofuranoside (The comparison of kcat/KM ratio reveals that the enzyme hydrolyzes C-5 position slightly faster and more efficiently than C-2 position, demonstrating the broad substrate specificity of the esterase); ethyl ferulate + H2O -> ferulic acid + ethanol; iso-butyl ferulate + H2O -> ferulic acid + iso-butanol; iso-propyl ferulate + H2O -> ferulic acid + iso-propanol; methyl caffeate + H2O -> methanol + caffeic acid; methyl ferulate + H2O -> methanol + ferulic acid; methyl p-coumarate + H2O -> methanol + p-coumaric acid; methyl sinapate + H2O -> methanol + sinapic acid; The substrate specificity profiling reveals that the enzyme is a type C FAE showing broad hydrolytic activity against the four methyl esters of hydroxycinnamic acids and strong preference for the hydrolysis of n-propyl ferulate.; n-butyl ferulate + H2O -> ferulic acid + n-butanol; n-propyl ferulate + H2O -> ferulic acid + n-propanol
KM: 8.2 mM for methyl sinapate; 100.5 mM for n-propyl ferulate; 104.7 mM for iso-butyl ferulate; 104.8 mM for iso-propyl ferulate; 118.1 mM for ethyl ferulate; 120.4 mM for methyl ferulate; 139.8 mM for 2-butyl ferulate; 140.6 mM for 4-nitrophenyl 2-O-trans-feruloyl-alpha-L-arabinofuranoside; 140.7 mM for methyl caffeate; 222.9 mM for methyl p-coumarate; 629.1 mM for n-butyl ferulate; 3332 mM for 4-nitrophenyl 5-O-trans-feruloyl-alpha-L-arabinofuranoside
kcat: 0.12 s-1 for methyl ferulate; 0.16 s-1 for methyl caffeate; 0.18 s-1 for n-propyl ferulate; 0.21 s-1 for methyl p-coumarate; 0.26 s-1 for iso-propyl ferulate; 0.46 s-1 for ethyl ferulate; 0.5 s-1 for methyl sinapate; 0.95 s-1 for iso-butyl ferulate; 1.24 s-1 for 2-butyl ferulate; 1.55 s-1 for 4-nitrophenyl 5-O-trans-feruloyl-alpha-L-arabinofuranoside; 1.76 s-1 for 4-nitrophenyl 2-O-trans-feruloyl-alpha-L-arabinofuranoside; 14.05 s-1 for n-butyl ferulate
Localisation: extracellular
Molecular weight: 62000 Da (SDS-PAGE)
pH optimum: 6
pH range: 4-11
Temperature optimum: 65 °C
pI: 6.8 (IEF-PAGE)
pH stability: the esterase shows broad pH stability making it an important candidate for alkaline applications such as pulp treatment in the paper industry; 4-11 (retaining more than 80% of the initial activity after 24 h)
Thermal stability: the enzyme retained 85% of its activity at 70°C while obove that temperature the catalytic ability is lost quickly
Cloning: expression in Pichia pastoris X-33
Purification: ultrafiltration, anion-exchange chromatography
Application: food industry (ferulic acid released from plant cell wall by the action of FAEs is an effective natural antioxidant with potential applications in the pharmaceutical and food industries); paper production (FAEs could be used in pulp and paper processing and as animal feed additives to facilitate nutrient assimilation)
Names used: Cinnamoyl esterase; FAE; feruloyl esterase

Mandalari, G.; Bisignano, G.; Lo Curto, R.B.; Waldron, K.W.; Faulds, C.B. Production of feruloyl esterases and xylanases by Talaromyces stipitatus and Humicola grisea var. thermoidea on industrial food processing by-products (2008), Bioresour. Technol., 99, 5130-5133.
Organisms: Talaromyces stipitatus, Talaromyces stipitatus CBS 375.48, [Humicola] grisea var. thermoidea, [Humicola] grisea var. thermoidea No. 126329
Protein: CBS 375.48 [Talaromyces stipitatus, Talaromyces stipitatus CBS 375.48]
Substrates and products: ferulic acid methyl ester + H2O -> ferulic acid + methanol [Talaromyces stipitatus, [Humicola] grisea var. thermoidea, Talaromyces stipitatus CBS 375.48, [Humicola] grisea var. thermoidea No. 126329]
Localisation: extracellular [Talaromyces stipitatus, [Humicola] grisea var. thermoidea]
Source tissue: culture supernatant [Talaromyces stipitatus, [Humicola] grisea var. thermoidea]
Application: food industry (The production of low-cost cell-wall-deconstructing enzymes on agro-industrial by-products could lead to the production of low-cost enzymes for use in the valorisation of food processing wastes.) [Talaromyces stipitatus, [Humicola] grisea var. thermoidea]
Names used: FAE [Talaromyces stipitatus, [Humicola] grisea var. thermoidea]; feruloyl esterase [Talaromyces stipitatus, [Humicola] grisea var. thermoidea]

Bhathena, J.; Kulamarva, A.; Martoni, C.; Urbanska, A.M.; Prakash, S. Preparation and in vitro analysis of microencapsulated live Lactobacillus fermentum 11976 for augmentation of feruloyl esterase in the gastrointestinal tract (2008), Biotechnol. Appl. Biochem., 50, 1-9.
Organisms: Limosilactobacillus fermentum, Limosilactobacillus fermentum 11976
Protein: 11976 [Limosilactobacillus fermentum, Limosilactobacillus fermentum 11976]
Substrates and products: ethyl ferulate + H2O -> ferulic acid + ethanol [Limosilactobacillus fermentum, Limosilactobacillus fermentum 11976]
Application: biotechnology (enhancement of FAE activity in the small intestine and the colon by using orally ingested microencapsulated FAE-producing lactic acid bacteria. Microencapsulation renders the potentially beneficial product of FAE de-esterification, namely ferulic acid, more bioavailable while at the same time avoiding the problems associated with oral administration of free bacterial cells. The released ferulic acid by FAE may well prove to have several chemopreventive effects in chronic diseases. This approach may also be useful in the industrial production of ferulic acid for use in the food industry) [Limosilactobacillus fermentum]; food industry (industrial production of ferulic acid for use in the food industry) [Limosilactobacillus fermentum]; pharmacology (microencapsulated live Lactobacillus fermentum 11976 may augment feruloyl esterase in the gastrointestinal tract. Ferulic acid has many physiological functions in the prevention of chronic disease.) [Limosilactobacillus fermentum]
Names used: FAE [Limosilactobacillus fermentum]; feruloyl esterase [Limosilactobacillus fermentum]

Fazary, A.E.; Ju, Y.H. Production, partial purification and characterization of feruloyl esterase by Aspergillus awamori in submerged fermentation (2008), Biotechnol. J., 3, 1264-1275.
Organisms: Aspergillus awamori, Aspergillus awamori IFO 4033
Substrates and products: ethyl ferulate + H2O -> ferulic acid + ethanol [Aspergillus awamori, Aspergillus awamori IFO 4033]; ethyl ferulate + H2O -> ethanol + ferulic acid [Aspergillus awamori, Aspergillus awamori IFO 4033]
Specific activity: 2.19 µmol/min/mg (extracted and filtrated fraction, de-starched corncobs as carbon source) [Aspergillus awamori]; 2.191 µmol/min/mg (6fold purified enzyme, with de-starched corncobs as carbon source, at 30°C, pH 6) [Aspergillus awamori]; 2.191 µmol/min/mg (with de-starched corncobs as carbon source, at 30°C, pH 6) [Aspergillus awamori]; 2.24 µmol/min/mg (extracted and filtrated fraction, de-starched wheat straw as carbon source) [Aspergillus awamori]; 2.241 µmol/min/mg (7.7fold purified enzyme, with de-starched wheat straw as carbon source, at 30°C, pH 6) [Aspergillus awamori]; 2.241 µmol/min/mg (with de-starched wheat straw as carbon source, at 30°C, pH 6) [Aspergillus awamori]; 2.26 µmol/min/mg (extracted and filtrated fraction, wheat germ as carbon source) [Aspergillus awamori]; 2.262 µmol/min/mg (6.5fold purified enzyme, with wheat germ as carbon source, at 30°C, pH 6) [Aspergillus awamori]; 2.262 µmol/min/mg (with wheat germ as carbon source, at 30°C, pH 6) [Aspergillus awamori]; 2.31 µmol/min/mg (extracted and filtrated fraction, de-esterified wheat straw as carbon source) [Aspergillus awamori]; 2.319 µmol/min/mg (8.3fold purified enzyme, with de-esterified wheat straw as carbon source, at 30°C, pH 6) [Aspergillus awamori]; 2.319 µmol/min/mg (with de-esterified wheat straw as carbon source, at 30°C, pH 6) [Aspergillus awamori]; 2.32 µmol/min/mg (extracted and filtrated fraction, corncobs as carbon source) [Aspergillus awamori]; 2.321 µmol/min/mg (6.1fold purified enzyme, with corncobs as carbon source, at 30°C, pH 6) [Aspergillus awamori]; 2.321 µmol/min/mg (with corncobs as carbon source, at 30°C, pH 6) [Aspergillus awamori]; 2.35 µmol/min/mg (extracted and filtrated fraction, wheat straw as carbon source) [Aspergillus awamori]; 2.35 µmol/min/mg (8.2fold purified enzyme, with wheat straw as carbon source, at 30°C, pH 6) [Aspergillus awamori]; 2.35 µmol/min/mg (with wheat straw as carbon source, at 30°C, pH 6) [Aspergillus awamori]; 2.357 µmol/min/mg (5.7fold purified enzyme, with de-esterified corncobs as carbon source, at 30°C, pH 6) [Aspergillus awamori]; 2.357 µmol/min/mg (with de-esterified corncobs as carbon source, at 30°C, pH 6) [Aspergillus awamori]; 2.36 µmol/min/mg (extracted and filtrated fraction, de-esterified corncobs as carbon source) [Aspergillus awamori]; 2.52 µmol/min/mg (first DEAE-cellulose fraction, de-starched wheat straw as carbon source) [Aspergillus awamori]; 2.56 µmol/min/mg (first DEAE-cellulose fraction, wheat germ as carbon source) [Aspergillus awamori]; 2.71 µmol/min/mg (first DEAE-cellulose fraction, wheat straw as carbon source) [Aspergillus awamori]; 2.82 µmol/min/mg (first DEAE-cellulose fraction, corncobs as carbon source) [Aspergillus awamori]; 3.1 µmol/min/mg (first DEAE-cellulose fraction, de-esterified wheat straw as carbon source) [Aspergillus awamori]; 3.33 µmol/min/mg (first DEAE-cellulose fraction, de-esterified corncobs as carbon source) [Aspergillus awamori]; 3.57 µmol/min/mg (second DEAE-cellulose fraction, de-esterified wheat straw as carbon source) [Aspergillus awamori]; 3.85 µmol/min/mg (second DEAE-cellulose fraction, wheat straw as carbon source) [Aspergillus awamori]; 4.15 µmol/min/mg (first DEAE-cellulose fraction, de-starched corncobs as carbon source) [Aspergillus awamori]; 5 µmol/min/mg (second DEAE-cellulose fraction, wheat germ as carbon source) [Aspergillus awamori]; 6.92 µmol/min/mg (second DEAE-cellulose fraction, de-starched wheat straw as carbon source) [Aspergillus awamori]; 8.28 µmol/min/mg (second DEAE-cellulose fraction, corncobs as carbon source) [Aspergillus awamori]; 8.99 µmol/min/mg (second DEAE-cellulose fraction, de-starched corncobs as carbon source) [Aspergillus awamori]; 9.82 µmol/min/mg (second DEAE-cellulose fraction, de-esterified corncobs as carbon source) [Aspergillus awamori]; 13.1 µmol/min/mg (ammonium sulfate fraction, de-starched corncobs as carbon source) [Aspergillus awamori]; 13.32 µmol/min/mg (ammonium sulfate fraction, de-esterified corncobs as carbon source) [Aspergillus awamori]
Specific activity: 14.11 µmol/min/mg (ammonium sulfate fraction, corncobs as carbon source) [Aspergillus awamori]; 14.77 µmol/min/mg (ammonium sulfate fraction, wheat germ as carbon source) [Aspergillus awamori]; 15.61 µmol/min/mg (ammonium sulfate fraction, de-starched wheat straw as carbon source) [Aspergillus awamori]; 19.31 µmol/min/mg (ammonium sulfate fraction, de-esterified wheat straw as carbon source) [Aspergillus awamori]; 19.31 µmol/min/mg (ammonium sulfate fraction, wheat straw as carbon source) [Aspergillus awamori]
Expression: up-regulated (sodium nitrate is the best nitrogen source. Inorganic nitrogen source yields better feruloyl esterases activity than an organic nitrogen source, such as urea. Moderate to good levels of feruloyl estrerases with ammonium chloride, ammonium citrate, ammonium tartrate and potassium nitrate as nitrogen sources. Optimal conditions for high level of feruloyl esterase production are: culturing temperature 30°C, shaker speed 250 rpm, initial pH 6, with wheat straw, corncobs or wheat germ as carbon source and sodium nitrate or urea as nitrogen source) [Aspergillus awamori]
Localisation: extracellular [Aspergillus awamori]
Source tissue: culture supernatant [Aspergillus awamori]
Subunits: x * 31000, SDS-PAGE [Aspergillus awamori]; monomer (1 * 31000 SDS-PAGE) [Aspergillus awamori]
Molecular weight: 31000 Da (SDS-PAGE) [Aspergillus awamori]
pH optimum: 5.5 (partially purified enzyme) [Aspergillus awamori]; 6 [Aspergillus awamori]
pH range: 2-9.5 (growth and feruloyl esterase production almost completely stopped at pH 10) [Aspergillus awamori]
Temperature optimum: 30 °C [Aspergillus awamori]; 55 °C (partially purified enzyme, in 0.1 M MOPS buffer, pH 5.5) [Aspergillus awamori]
Temperature range: growth and feruloyl esterase production almost completely stopped at higher temperature (45°C) [Aspergillus awamori]
pI: 5.53 (isoelectric focusing) [Aspergillus awamori]; 5.53 (isoelectric focusing (IEF)) [Aspergillus awamori]
pH stability: 4-9 (at 25°C) [Aspergillus awamori]